Ckb (MGI:MGI:88407)
Organism: Mus musculus
Type: Gene Ontology causal activity model

Annotated activities:
- Ckb has creatine kinase activity [direct assay: PMID 10481911]
- Ckb has protein binding; input Asb9 [physical interaction: PMID 17148442]
- Ckb has protein binding; input Rabl2; occurs in testis [physical interaction: PMID 23055941]
Other statements:
- Ckb (located in mitochondrion (part of brain)) [high throughput direct assay: PMID 14651853]
- Ckb (located in mitochondrion (part of heart)) [high throughput direct assay: PMID 14651853]
- Ckb (located in mitochondrion (part of liver)) [high throughput direct assay: PMID 14651853]
- Ckb (located in mitochondrion (part of metanephros)) [high throughput direct assay: PMID 14651853]